# ATP-sensitive inward rectifier potassium channel (IKATP)

Organism: Homo sapiens

## Subunits
ATP-binding cassette sub-family C member 8 (ABCC8, UniProt Q09428). Putative subunit of the beta-cell ATP-sensitive potassium channel (KATP). Regulator of ATP-sensitive K(+) channels and insulin release
ATP-sensitive inward rectifier potassium channel 8 (KCNJ8, UniProt Q15842). This potassium channel is controlled by G proteins. Inward rectifier potassium channels are characterized by a greater tendency to allow potassium to flow into the cell rather than out of it. Their voltage dependence is regulated by the concentration of extracellular potassium; as external potassium is raised, the voltage range of the channel opening shifts to more positive voltages. The inward rectification is mainly due to the blockage of outward current by internal magnesium. Can be blocked by external barium
ATP-sensitive inward rectifier potassium channel 11 (KCNJ11, UniProt Q14654). This receptor is controlled by G proteins. Inward rectifier potassium channels are characterized by a greater tendency to allow potassium to flow into the cell rather than out of it. Their voltage dependence is regulated by the concentration of extracellular potassium; as external potassium is raised, the voltage range of the channel opening shifts to more positive voltages. The inward rectification is mainly due to the blockage of outward current by internal magnesium. Can be blocked by extracellular barium
ATP-binding cassette sub-family C member 9 (ABCC9, UniProt O60706)

## Transport
Potassium: Cardiomyocyte, Cytosol => Extracellular Space; transporter in Cardiomyocyte, Cell Membrane